Organism: Homo sapiens
Source: UniProt family, family

Members (3):
- RIN1, RIN2, RIN3

Category: RIN (Ras interaction/interference)